MNXR169189: reaction in the MetaNetX namespace

Reaction: GDP (MNXM1103285) + a ganglioside Fuc-GA1 (MNXM163279) + H(+) (MNXM1) = GDP-beta-L-fucose (MNXM1364176) + a ganglioside GA1 (MNXM162363)
Mass and charge balanced.
Compounds:
- GDP (MNXM1103285; chebi:58189), C10H12N5O11P2, charge -3, SMILES NC1=NC2=C(N=CN2[C@@H]2O[C@H](COP(=O)([O-])OP(=O)([O-])[O-])[C@@H](O)[C@H]2O)C(=O)N1
- a ganglioside Fuc-GA1 (MNXM163279; chebi:90262), C36H60N2O27*2, charge 0, SMILES [*]C(=O)N[C@@H](CO[C@@H]1O[C@H](CO)[C@@H](O[C@@H]2O[C@H](CO)[C@H](O[C@@H]3O[C@H](CO)[C@H](O)[C@H](O[C@@H]4O[C@H](CO)[C@H](O)[C@H](O)[C@H]4O[C@@H]4O[C@@H](C)[C@@H](O)[C@@H](O)[C@@H]4O)[C@H]3NC(C)=O)[C@H](O)[C@H]2O)[C@H](O)[C@H]1O)[C@@H]([*])O
- H(+) (MNXM1; mnx:PROTON), H, charge 1, SMILES [H+]
- GDP-beta-L-fucose (MNXM1364176; chebi:57273), C16H23N5O15P2, charge -2, SMILES C[C@@H]1O[C@H](OP(=O)([O-])OP(=O)([O-])OC[C@H]2O[C@@H](N3C=NC4=C3N=C(N)NC4=O)[C@H](O)[C@@H]2O)[C@@H](O)[C@H](O)[C@@H]1O
- a ganglioside GA1 (MNXM162363; chebi:88069), C30H50N2O23*2, charge 0, SMILES [*]C(=O)N[C@@H](CO[C@@H]1O[C@H](CO)[C@@H](O[C@@H]2O[C@H](CO)[C@H](O[C@@H]3O[C@H](CO)[C@H](O)[C@H](O[C@@H]4O[C@H](CO)[C@H](O)[C@H](O)[C@H]4O)[C@H]3NC(C)=O)[C@H](O)[C@H]2O)[C@H](O)[C@H]1O)[C@@H]([*])O

The same reaction in each source database:
- Rhea 48320: a ganglioside GA1 + GDP-beta-L-fucose = a ganglioside Fuc-GA1 + GDP + H(+)
